Relations of Homo sapiens EPC1 in Comparative Toxicogenomics Database, through Pathway Commons
Gene-to-gene relations here were derived automatically, often by joining two papers through a shared chemical. They need not mean that one gene acts on the other.

EPC1 has its expression controlled by INS [PMID 28628672].
EPC1 is affected by 1-fluoro-2,4-dinitrobenzene [PMID 23999411]; 3-isobutyl-1-methyl-7H-xanthine [PMID 28628672]; CGP 52608 [PMID 28238834]; FR900359 [PMID 37730182]; N(alpha)-methyl-L-tryptophan [PMID 31054353]; Resveratrol [PMID 23557933]; acrylamide [PMID 32763439]; amiodarone [PMID 19774075]; atrazine [PMID 22378314]; bisphenol A [PMID 28628672]; caffeine [PMID 35688186]; copper(II) sulfate [PMID 19549813]; crocidolite asbestos [PMID 18687144]; dexamethasone [PMID 28628672]; dicrotophos [PMID 28302478]; entinostat [PMID 27188386]; ethyl methanesulfonate [PMID 23649840]; formaldehyde [PMID 20655997, 23649840]; fulvestrant [PMID 31601247]; hydralazine [PMID 17183730]; hydrogen peroxide [PMID 20044591]; indometacin [PMID 28628672]; leflunomide [PMID 28988120]; methyl methanesulfonate [PMID 23649840]; paracetamol [PMID 26690555, 33387578].
EPC1 is affected by sodium arsenite [PMID 28336213]; thimerosal [PMID 27188386]; trichostatin A [PMID 24935251]; troglitazone [PMID 19140230]; valproic acid [PMID 17183730, 21427059, 23179753, 24935251, 25979313, 26272509 and 2 more].
EPC1 is in a complex with RORA.